Organism: Homo sapiens
Source: CellChatDB, pathway

Members (6):
CADM1, CADM3, CADM4, CRTAM, EPB41L1, NECTIN3

Category: CADM